MNXR204262: reaction in the MetaNetX namespace

Reaction: R total 2 position (MNXM1563867) + CoA (MNXM727276) = R total 2 coenzyme A (MNXM1563868) + H2O (WATER)
Not balanced or not checked.
Compounds:
- R total 2 position (MNXM1563867; vmhM:Rtotal2), CO2*, charge -1, SMILES [*]C(=O)[O-]
- CoA (MNXM727276; chebi:57287), C21H32N7O16P3S, charge -4, SMILES CC(C)(COP(=O)([O-])OP(=O)([O-])OC[C@H]1O[C@@H](N2C=NC3=C2N=CN=C3N)[C@H](O)[C@@H]1OP(=O)([O-])[O-])[C@@H](O)C(=O)NCCC(=O)NCCS
- R total 2 coenzyme A (MNXM1563868; vmhM:Rtotal2coa), C22H31N7O17P3S*, charge -4, SMILES [*]C(=O)SCCNC(=O)CCNC(=O)[C@H](O)C(C)(C)COP(=O)([O-])OP(=O)([O-])OC[C@H]1O[C@@H](N2C=NC3=C(N)N=CN=C32)[C@H](O)[C@@H]1OP(=O)([O-])[O-]
- H2O (WATER; mnx:WATER), H2O, charge 0, SMILES [H]O[H]

The same reaction in each source database:
- VMH ARTCOAL2: Water + R total 2 coenzyme A => h + Coenzyme A + R total 2 position
